Reactions and enzymes of one metabolic pathway
1. 3-oxoadipate enol-lactone + H2O = 3-oxoadipate
   enzyme: 3-oxoadipate enol-lactonase (EC 3.1.1.24)
   note: natural substrates
   ids: KEGG R02991; MetaCyc 3-OXOADIPATE-ENOL-LACTONASE-RXN; BRENDA BR11711
2. cyclohexa-1,5-diene-1-carbonyl-CoA + oxidized ferredoxin + 2 ADP + 2 phosphate = benzoyl-CoA + reduced ferredoxin + 2 ATP + 2 H2O
   enzyme: benzoyl-CoA reductase (EC 1.3.7.8)
   note: BadD,BadE,BadF,BadG   multi-step reaction; natural substrates, multi-step reaction, generic, protein
   ids: KEGG R02451; MetaCyc 1.3.99.15-RXN; BRENDA BR1225
3. benzoyl-CoA + oxidized ferredoxin + H2O = 4-hydroxybenzoyl-CoA + reduced ferredoxin
   enzyme: 4-hydroxybenzoyl-CoA reductase (EC 1.1.7.1)
   note: natural substrates, protein
   ids: KEGG R05316; BRENDA BR29449
4. (+)-muconolactone = (4,5-dihydro-5-oxofuran-2-yl)-acetate
   enzyme: muconolactone DELTA-isomerase (EC 5.3.3.4)
   note: natural substrates
   ids: KEGG R06990; MetaCyc MUCONOLACTONE-DELTA-ISOMERASE-RXN; BRENDA BR2
5. (+)-muconolactone = cis,cis-muconate
   enzyme: Muconate cycloisomerase (EC 5.5.1.1)
   note: natural substrates
   ids: KEGG R06989; MetaCyc MUCONATE-CYCLOISOMERASE-RXN; BRENDA BR257
6. cis,cis-butadiene-1,2,4-tricarboxylate = 2-carboxy-2,5-dihydro-5-oxofuran-2-acetate
   enzyme: 3-carboxy-cis,cis-muconate cycloisomerase (EC 5.5.1.2); Carboxy-cis,cis-muconate cyclase (EC 5.5.1.5)
   note: natural substrates
   ids: KEGG R03307,R03308; MetaCyc 5.5.1.2-RXN,CARBOXY-CISCIS-MUCONATE-CYCLASE-RXN; SABIO-RK 3123; BRENDA BR260,BR263
7. 6-hydroxycyclohex-1-ene-1-carbonyl-CoA = cyclohexa-1,5-diene-1-carbonyl-CoA + H2O
   enzyme: cyclohexa-1,5-dienecarbonyl-CoA hydratase (EC 4.2.1.100)
   note: natural substrates
   ids: KEGG R05597; MetaCyc 4.2.1.100-RXN; BRENDA BR29123
8. 6-hydroxycyclohex-1-ene-1-carbonyl-CoA + NAD+ = 6-oxocyclohex-1-ene-1-carbonyl-CoA + NADH + H+
   enzyme: 6-hydroxycyclohex-1-ene-1-carbonyl-CoA dehydrogenase (EC 1.1.1.368)
   note: natural substrates
   ids: KEGG R05581; MetaCyc HADTHAUERA-RXN; BRENDA BR50929
9. (S)-3-hydroxybutanoyl-CoA + NADP+ = 3-acetoacetyl-CoA + NADPH + H+
   enzyme: 3-hydroxybutyryl-CoA dehydrogenase (EC 1.1.1.157) [Bacillus subtilis subsp. subtilis str. 168 mmgB]; 3-hydroxyacyl-CoA dehydrogenase (EC 1.1.1.35) [Homo sapiens EHHADH, HSD17B10, HADH; Mus musculus Ehhadh, Hsd17b10, Hadh; Escherichia coli K-12 fadB, fadJ; Arabidopsis thaliana AIM1, MFP2; Bacillus subtilis subsp. subtilis str. 168 fadN]
   note: natural substrates
   ids: KEGG R01976; MetaCyc 3-HYDROXYBUTYRYL-COA-DEHYDROGENASE-RXN; SABIO-RK 2019; BRENDA BR29222,BS429714
10. 4-carboxy-2-hydroxymuconate semialdehyde hemiacetal + NADP+ = 2-oxo-2H-pyran-4,6-dicarboxylate + NADPH + H+
   enzyme: 2-hydroxy-4-carboxymuconate semialdehyde hemiacetal dehydrogenase (EC 1.1.1.312)
   note: R04278 (NADH); natural substrates
   ids: KEGG R04279; MetaCyc 1.2.1.45-RXN; BRENDA BR29405,BS387424
11. (R)-2-carboxy-2,5-dihydro-5-oxofuran-2-acetate = 4,5-dihydro-5-oxofuran-2-acetate + CO2
   enzyme: 4-carboxymuconolactone decarboxylase (EC 4.1.1.44)
   note: natural substrates
   ids: KEGG R03470; MetaCyc 4-CARBOXYMUCONOLACTONE-DECARBOXYLASE-RXN; BRENDA BR3361,BS18492
12. 4-hydroxy-4-methyl-2-oxoglutarate = 2 pyruvate
   enzyme: 4-hydroxy-4-methyl-2-oxoglutarate aldolase (EC 4.1.3.17) [Saccharomyces cerevisiae S288C YER010C; Arabidopsis thaliana At3g02770, At5g16450, At5g56260]
   note: natural substrates
   ids: KEGG R00008; MetaCyc 4.1.3.17-RXN; SABIO-RK 6474; BRENDA BR3367
13. cis-1,2-dihydrobenzene-1,2-diol + NAD+ = catechol + NADH + H+
   enzyme: chlorobenzene dihydrodiol dehydrogenase (EC 1.3.1.119); cis-1,2-dihydrobenzene-1,2-diol dehydrogenase (EC 1.3.1.19); trans-1,2-dihydrobenzene-1,2-diol dehydrogenase (EC 1.3.1.20) [Homo sapiens AKR1C1, AKR1C2, DHDH; Mus musculus Dhdh]; 1,6-dihydroxycyclohexa-2,4-diene-1-carboxylate dehydrogenase (EC 1.3.1.25); cis-1,2-dihydro-1,2-dihydroxynaphthalene dehydrogenase (EC 1.3.1.29); 3alpha-hydroxysteroid 3-dehydrogenase (Si-specific) (EC 1.1.1.50)
   note: natural substrates
   ids: KEGG R00812; MetaCyc 1.3.1.19-RXN; SABIO-RK 11283; BRENDA BR36804
14. benzoate + NADH + H+ + O2 = (1R,6S)-1,6-dihydroxycyclohexa-2,4-diene-1-carboxylate + NAD+
   enzyme: benzoate 1,2-dioxygenase (EC 1.14.12.10)
   note: BenA,BenB,BenC; natural substrates
   ids: KEGG R05621,R07188; MetaCyc BENZOATE-12-DIOXYGENASE-RXN; BRENDA BR37112,BS260922,BS398823
15. ATP + benzoate + CoA = AMP + diphosphate + benzoyl-CoA
   enzyme: medium-chain acyl-CoA ligase (EC 6.2.1.2) [Homo sapiens ACSM2A, ACSM2B, ACSF2, ACSL3, ACSL6, ACSM1, ACSM3, ACSM4, ACSM5, ACSM6; Mus musculus Acsf2, Acsl3, Acsl6, Acsm1, Acsm2, Acsm3, Acsm4, Acsm5; Arabidopsis thaliana AAE11, AAE7]; benzoate-CoA ligase (EC 6.2.1.25) [Homo sapiens ACSM2A, ACSM2B, ACSM1; Mus musculus Acsm1, Acsm2; Arabidopsis thaliana AAE20]; anthranilate-CoA ligase (EC 6.2.1.32); 4-chlorobenzoate-CoA ligase (EC 6.2.1.33)
   note: natural substrates
   ids: KEGG R01422; MetaCyc BENZOATE--COA-LIGASE-RXN; SABIO-RK 1609; BRENDA BR77
16. benzoate + [reduced NADPH-hemoprotein reductase] + O2 = 4-hydroxybenzoate + [oxidized NADPH-hemoprotein reductase] + H2O
   enzyme: unspecific monooxygenase (EC 1.14.14.1) [Homo sapiens CYP1A1, CYP1A2, CYP1B1, CYP26C1, CYP2A7, CYP2A13, CYP2C8, CYP2C9, CYP2C18, CYP2C19, CYP2D7, CYP2E1; Mus musculus Cyp1a1, Cyp1a2, Cyp1b1, Cyp2c37, Cyp2c38, Cyp2c39, Cyp2c54, Cyp2c55, Cyp26c1, Cyp2a4, Cyp2a5, Cyp2a12; Arabidopsis thaliana CYP86A2, CYP86A4, CYP86A7, CYP86A8; Bacillus subtilis subsp. subtilis str. 168 cypB, cypD]; benzoate 4-monooxygenase (EC 1.14.14.92)
   note: natural substrates, generic, protein
   ids: KEGG R01295; BRENDA BR40521
17. Benzoate <=> 3-Hydroxybenzoate
   enzyme: no enzyme assigned
   note: oxidoreduction   incomplete reaction; natural substrates
   ids: KEGG R01427
18. Benzoate + NADPH + H+ + Oxygen <=> (1R,6S)-1,6-Dihydroxycyclohexa-2,4-diene-1-carboxylate + NADP+
   enzyme: benzoate 1,2-dioxygenase (EC 1.14.12.10)
   note: BenA,BenB,BenC; natural substrates
   ids: KEGG R05622
19. 4-methoxybenzoate + reduced acceptor + O2 = 4-hydroxybenzoate + formaldehyde + acceptor + H2O
   enzyme: 4-methoxybenzoate monooxygenase (O-demethylating) (EC 1.14.99.15)
   note: natural substrates, generic
   ids: KEGG R01306; MetaCyc 1.14.99.15-RXN; BRENDA BR40392,BS402362
20. benzene + NADH + H+ + O2 = cis-cyclohexa-3,5-diene-1,2-diol + NAD+
   enzyme: benzene 1,2-dioxygenase (EC 1.14.12.3); toluene dioxygenase (EC 1.14.12.11)
   note: natural substrates
   ids: KEGG R03543; MetaCyc BENZENE-12-DIOXYGENASE-RXN; BRENDA BR40443
21. succinyl-CoA + 3-oxoadipate = succinate + 3-oxoadipyl-CoA
   enzyme: 3-oxoadipate CoA-transferase (EC 2.8.3.6)
   note: natural substrates
   ids: KEGG R02990; MetaCyc 3-OXOADIPATE-COA-TRANSFERASE-RXN; SABIO-RK 2842; BRENDA BR48131
22. succinyl-CoA + acetyl-CoA = CoA + 3-oxoadipyl-CoA
   enzyme: acetyl-CoA C-acyltransferase (EC 2.3.1.16) [Homo sapiens HADHB, SCP2, ACAA1, ACAA2; Mus musculus Hadhb, Scp2, Acaa1a, Acaa1b, Acaa2; Saccharomyces cerevisiae S288C POT1; Escherichia coli K-12 fadA, fadI; Arabidopsis thaliana KAT1, PED1, KAT5; Bacillus subtilis subsp. subtilis str. 168 fadA]; 3-oxoadipyl-CoA thiolase (EC 2.3.1.174) [Escherichia coli K-12 paaJ]
   note: natural substrates
   ids: KEGG R00829; MetaCyc RXN-3641; SABIO-RK 1170; BRENDA BR48623
23. 4-carboxy-4-hydroxy-2-oxoadipate = oxaloacetate + pyruvate
   enzyme: 4-hydroxy-4-methyl-2-oxoglutarate aldolase (EC 4.1.3.17) [Saccharomyces cerevisiae S288C YER010C; Arabidopsis thaliana At3g02770, At5g16450, At5g56260]; 4-carboxy-4-hydroxy-2-oxoadipate aldolase (EC 4.1.3.B3)
   note: natural substrates
   ids: KEGG R00350; MetaCyc RXN-2464; SABIO-RK 823; BRENDA BR49932
24. 4-Carboxy-4-hydroxy-2-oxoadipate <=> (1E)-4-Oxobut-1-ene-1,2,4-tricarboxylate + H2O
   enzyme: 4-oxalomesaconate hydratase (EC 4.2.1.83)
   note: natural substrates
   ids: KEGG R04478
25. a short-chain (3S)-3-hydroxyacyl-CoA = a short-chain trans-2-enoyl-CoA + H2O
   enzyme: 3-hydroxypropionyl-CoA dehydratase (EC 4.2.1.116); short-chain-enoyl-CoA hydratase (EC 4.2.1.150); enoyl-CoA hydratase (EC 4.2.1.17) [Homo sapiens HADHA, ECHS1, EHHADH; Mus musculus Hadha, Echs1, Ehhadh; Escherichia coli K-12 fadB, fadJ, paaF; Arabidopsis thaliana AIM1, ECHIA, At4g16800, MFP2; Bacillus subtilis subsp. subtilis str. 168 fadB]; medium-chain acyl-CoA dehydrogenase (EC 1.3.8.7) [Homo sapiens ACAD9, ACADL, ACADM; Mus musculus Acad9, Acadl, Acadm; Escherichia coli K-12 fadE]
   note: natural substrates
   ids: KEGG R03026; MetaCyc RXN-11667,RXN-15014; SABIO-RK 2876; BRENDA BR51003
26. resorcinol + NADPH + H+ + O2 = hydroxyquinol + NADP+ + H2O
   enzyme: resorcinol 4-hydroxylase (NADPH) (EC 1.14.13.219)
   note: natural substrates
   ids: KEGG R05249; MetaCyc RXN-17557; BRENDA BR51694
27. 3-hydroxy-cis,cis-muconate = 4-oxohex-2-enedioate
   enzyme: no enzyme assigned; spontaneous reaction (EC 0.0.0.0)
   note: natural substrates
   ids: KEGG R03892; MetaCyc RXN-9922; BRENDA BR52878
28. 2-aminobenzenesulfonate + NADH + H+ + O2 = 2,3-dihydroxybenzenesulfonate + NH3 + NAD+
   enzyme: 2-aminobenzenesulfonate 2,3-dioxygenase (EC 1.14.12.14)
   note: natural substrates
   ids: KEGG R05156; MetaCyc 2ASDOSALCAL-RXN; BRENDA BR593
29. cyclohex-1-ene-1-carbonyl-CoA + H2O = 2-hydroxycyclohexane-1-carbonyl-CoA
   enzyme:  (EC 4.2.1); cyclohexa-1,5-dienecarbonyl-CoA hydratase (EC 4.2.1.100)
   note: BadK; natural substrates
   ids: KEGG R05600; MetaCyc R266-RXN; BRENDA BS186637
30. cyclohex-1-ene-1-carbonyl-CoA + electron-transfer flavoprotein = cyclohex-1,5-diene-1-carbonyl-CoA + reduced electron-transfer flavoprotein
   enzyme: cyclohex-1-ene-1-carbonyl-CoA dehydrogenase (EC 1.3.8.10)
   note: natural substrates, protein
   ids: KEGG R09252; BRENDA BR50781
31. 3-sulfocatechol + O2 + H2O = (2E,4Z)-2-hydroxymuconate + bisulfite + H+
   enzyme: catechol 2,3-dioxygenase (EC 1.13.11.2) [Bacillus subtilis subsp. subtilis str. 168 catE]
   note: natural substrates
   ids: KEGG R07795; MetaCyc RXN-13704; BRENDA BS422547
32. glutaryl-CoA + electron-transfer flavoprotein = crotonyl-CoA + CO2 + reduced electron-transfer flavoprotein
   enzyme: glutaryl-CoA dehydrogenase (ETF) (EC 1.3.8.6) [Homo sapiens GCDH; Mus musculus Gcdh]
   note: natural substrates, protein
   ids: KEGG R02488; BRENDA BR36856
33. 4-Oxalocrotonate = 2-Oxopent-4-enoate + CO2
   enzyme: 2-oxo-3-hexenedioate decarboxylase (EC 4.1.1.77)
   note: natural substrates
   ids: KEGG R02602; BRENDA BS1617
34. 3,4-Dihydroxybenzoate + Oxygen + NADH + H+ <=> Benzene-1,2,4-triol + CO2 + NAD+ + H2O
   enzyme: 4-hydroxybenzoate 1-hydroxylase (EC 1.14.13.64)
   note: NADPH (see R01630); natural substrates
   ids: KEGG R01629; BRENDA BS3111
35. 3,4-Dihydroxybenzoate + Oxygen + NADPH + H+ <=> Benzene-1,2,4-triol + CO2 + NADP+ + H2O
   enzyme: 4-hydroxybenzoate 1-hydroxylase (EC 1.14.13.64)
   note: NADH (see R01629); natural substrates
   ids: KEGG R01630; BRENDA BS3124
36. ATP + cyclohexanoic acid + CoA = AMP + diphosphate + cyclohexanoyl-CoA
   enzyme:  (EC 6.2.1); medium-chain acyl-CoA ligase (EC 6.2.1.2) [Homo sapiens ACSM2A, ACSM2B, ACSF2, ACSL3, ACSL6, ACSM1, ACSM3, ACSM4, ACSM5, ACSM6; Mus musculus Acsf2, Acsl3, Acsl6, Acsm1, Acsm2, Acsm3, Acsm4, Acsm5; Arabidopsis thaliana AAE11, AAE7]; benzoate-CoA ligase (EC 6.2.1.25) [Homo sapiens ACSM2A, ACSM2B, ACSM1; Mus musculus Acsm1, Acsm2; Arabidopsis thaliana AAE20]
   note: AliA; natural substrates
   ids: KEGG R05620; BRENDA BS368968
37. 4-hydroxy-2-oxovalerate = pyruvate + acetaldehyde
   enzyme: 4-hydroxy-2-oxoheptanedioate aldolase (EC 4.1.2.52); 4-hydroxy-4-methyl-2-oxoglutarate aldolase (EC 4.1.3.17) [Saccharomyces cerevisiae S288C YER010C; Arabidopsis thaliana At3g02770, At5g16450, At5g56260]; 4-hydroxy-2-oxovalerate aldolase (EC 4.1.3.39) [Escherichia coli K-12 mhpE]; 4-hydroxy-2-oxohexanoate aldolase (EC 4.1.3.43)
   note: natural substrates
   ids: KEGG R00750; SABIO-RK 1109; BRENDA BS378393
38. 2-Hydroxy-2-hydropyrone-4,6-dicarboxylate <=> 4-Carboxy-2-hydroxymuconate semialdehyde
   enzyme: no enzyme assigned
   note: tautomeric equilibrium; natural substrates
   ids: KEGG R04489; MetaCyc R107-RXN
39. 2-Hydroxy-2-hydropyrone-4,6-dicarboxylate + NAD+ <=> 2-Pyrone-4,6-dicarboxylate + NADH + H+
   enzyme: 2-hydroxy-4-carboxymuconate semialdehyde hemiacetal dehydrogenase (EC 1.1.1.312)
   note: R04279 (NADPH); natural substrates
   ids: KEGG R04278
40. Parapyruvate <=> 4-Methylene-2-oxoglutarate + H2O
   enzyme: no enzyme assigned;  (EC 4.2.1)
   note: natural substrates
   ids: KEGG R05078; MetaCyc R108-RXN
41. 2-Hydroxycyclohexane-1-carboxyl-CoA + NAD+ <=> 2-Ketocyclohexane-1-carboxyl-CoA + NADH + H+
   enzyme: no enzyme assigned;  (EC 1.1.1)
   note: BadH; natural substrates
   ids: KEGG R05582; MetaCyc R267-RXN
42. 2-Hydroxymuconate semialdehyde + CO2 <=> 3-Carboxy-2-hydroxymuconate semialdehyde
   enzyme:  (EC 4.1.1)
   note: 2-hydroxy-3-carboxy-muconic semialdehyde decarboxylase; natural substrates
   ids: KEGG R02763; MetaCyc RXN-15423
43. gamma-Oxalocrotonate + H2O <=> 4-Hydroxy-2-oxopentanoate + CO2
   enzyme:  (EC 4.1.1)
   note: natural substrates
   ids: KEGG R04223
44. Cyclohexane-1-carboxyl-CoA + Acceptor <=> Cyclohex-1-ene-1-carboxyl-CoA + Reduced acceptor
   enzyme:  (EC 1.3)
   note: BadJ; natural substrates, generic
   ids: KEGG R05619
45. 3-oxoadipate + NADP+ = 2-maleylacetate + NADPH + H+
   enzyme: maleylacetate reductase (EC 1.3.1.32)
   note: NAD+ (see R02988); natural substrates
   ids: KEGG R02989; MetaCyc MALEYLACETATE-REDUCTASE-RXN; BRENDA BR36814
46. 3-oxoadipate + NAD+ = 2-maleylacetate + NADH + H+
   enzyme: maleylacetate reductase (EC 1.3.1.32)
   note: NADP+ (see R02989); natural substrates
   ids: KEGG R02988; MetaCyc MALEYLACETATE-REDUCTASE-RXN_WOP; BRENDA BR36814_WOP
47. 4-Hydroxybenzoyl-CoA + H2O = 4-hydroxybenzoate + CoA
   enzyme: palmitoyl-CoA hydrolase (EC 3.1.2.2) [Homo sapiens ACOT11, ACOT13, ACOT1, ACOT2, ACOT4, ACOT8, ACOT9, BAAT, ACOT7, MBLAC2, PLA2G6, PPT1; Mus musculus Acot11, Acot13, Acot1, Acot2, Acot3, Acot5, Acot8, Acot9, Baat, Acot7, Mblac2, Pla2g6; Saccharomyces cerevisiae S288C TES1; Escherichia coli K-12 tesA; Arabidopsis thaliana ACH2]; acyl-CoA hydrolase (EC 3.1.2.20) [Saccharomyces cerevisiae S288C ATF1; Escherichia coli K-12 tesB, yigI; Arabidopsis thaliana CNTE1, ACH2]; 4-hydroxybenzoyl-CoA thioesterase (EC 3.1.2.23)
   note: natural substrates
   ids: KEGG R01301; MetaCyc 3.1.2.23-RXN; SABIO-RK 1516; BRENDA BR2508
48. Cyclohexa-1,5-diene-1-carbonyl-CoA <=> Cyclohex-2,5-diene-1-carboxyl-CoA
   enzyme: no enzyme assigned
   note: natural substrates
   ids: KEGG R05609
49. Cyclohexa-1,5-diene-1-carbonyl-CoA <=> Cyclohex-1,4-diene-1-carboxyl-CoA
   enzyme: no enzyme assigned
   note: natural substrates
   ids: KEGG R05610
50. 6-oxocyclohex-1-ene-1-carbonyl-CoA + 2 H2O = 3-hydroxypimeloyl-CoA
   enzyme: 6-oxocyclohex-1-ene-1-carbonyl-CoA hydratase (EC 3.7.1.21)
   note: two-step reaction (see R10696+R05593); natural substrates
   ids: KEGG R05594; MetaCyc OAHTHAUERA-RXN; BRENDA BR50994
51. 2-oxo-2H-pyran-4,6-dicarboxylate + H2O = (1E)-4-oxobut-1-ene-1,2,4-tricarboxylate
   enzyme: 2-pyrone-4,6-dicarboxylate lactonase (EC 3.1.1.57)
   note: natural substrates
   ids: KEGG R04277; MetaCyc RXN-2462; BRENDA BR47925
52. catechol + O2 = cis,cis-muconate
   enzyme: catechol 1,2-dioxygenase (EC 1.13.11.1); protocatechuate 3,4-dioxygenase (EC 1.13.11.3); hydroxyquinol 1,2-dioxygenase (EC 1.13.11.37)
   note: natural substrates
   ids: KEGG R00817; MetaCyc CATECHOL-12-DIOXYGENASE-RXN; SABIO-RK 1160; BRENDA BR37023
53. catechol + O2 = 2-hydroxymuconate-6-semialdehyde
   enzyme: 3-carboxyethylcatechol 2,3-dioxygenase (EC 1.13.11.16) [Escherichia coli K-12 mhpB]; catechol 2,3-dioxygenase (EC 1.13.11.2) [Bacillus subtilis subsp. subtilis str. 168 catE]; chloridazon-catechol dioxygenase (EC 1.13.11.36); hydroxyquinol 1,2-dioxygenase (EC 1.13.11.37); biphenyl-2,3-diol 1,2-dioxygenase (EC 1.13.11.39)
   note: natural substrates
   ids: KEGG R00816; MetaCyc CATECHOL-23-DIOXYGENASE-RXN; SABIO-RK 1159; BRENDA BR40485
54. (1R,6S)-1,6-dihydroxycyclohexa-2,4-diene-1-carboxylate + NAD+ = catechol + CO2 + NADH + H+
   enzyme: 1,6-dihydroxycyclohexa-2,4-diene-1-carboxylate dehydrogenase (EC 1.3.1.25)
   note: BenD; natural substrates
   ids: KEGG R00813; MetaCyc 1.3.1.25-RXN; BRENDA BR48039,BS359444
55. 4-hydroxybenzoate + NADPH + H+ + O2 = 3,4-dihydroxybenzoate + NADP+ + H2O
   enzyme: 4-hydroxybenzoate 3-monooxygenase (EC 1.14.13.2); 4-hydroxybenzoate 3-monooxygenase [NAD(P)H] (EC 1.14.13.33)
   note: NADH (ec 1.14.13.33, see R1296); natural substrates
   ids: KEGG R01298; MetaCyc 1.14.13.33-RXN,4-HYDROXYBENZOATE-3-MONOOXYGENASE-RXN; BRENDA BR36759
56. 4-hydroxybenzoate + NADH + H+ + O2 = 3,4-dihydroxybenzoate + NAD+ + H2O
   enzyme: 4-hydroxybenzoate 3-monooxygenase (EC 1.14.13.2); 4-hydroxybenzoate 3-monooxygenase [NAD(P)H] (EC 1.14.13.33); 4-methoxybenzoate monooxygenase (O-demethylating) (EC 1.14.99.15)
   note: NADPH (see R01298); natural substrates
   ids: KEGG R01296; MetaCyc 1.14.13.33-RXN_WOP; BRENDA BR40422_WOP
57. ATP + 4-hydroxybenzoate + CoA = AMP + diphosphate + 4-hydroxybenzoyl-CoA
   enzyme: 4-hydroxybenzoate-CoA ligase (EC 6.2.1.27) [Arabidopsis thaliana 4CLL6]
   note: natural substrates
   ids: KEGG R01300; MetaCyc 4-HYDROXYBENZOATE--COA-LIGASE-RXN; SABIO-RK 1515; BRENDA BR48381
58. 4-hydroxybenzoate + NADPH + H+ + O2 = hydroquinone + NADP+ + H2O + CO2
   enzyme: 4-hydroxybenzoate 1-hydroxylase (EC 1.14.13.64)
   note: NADH (see R01297); natural substrates
   ids: KEGG R01299; MetaCyc 1.14.13.64-RXN; BRENDA BR662
59. 4-hydroxybenzoate + NADH + H+ + O2 = hydroquinone + NAD+ + H2O + CO2
   enzyme: 6-hydroxynicotinate 3-monooxygenase (EC 1.14.13.114); 4-hydroxybenzoate 1-hydroxylase (EC 1.14.13.64)
   note: NADPH (see R01299); natural substrates
   ids: KEGG R01297; MetaCyc 1.14.13.64-RXN_WOP; BRENDA BR662_WOP
60. 3-hydroxybenzoate + reduced acceptor + O2 = 2,3-dihydroxybenzoate + acceptor + H2O
   enzyme: 3-hydroxybenzoate 2-monooxygenase (EC 1.14.99.23)
   note: natural substrates, generic
   ids: KEGG R01508; MetaCyc 3-HYDROXYBENZOATE-2-MONOOXYGENASE-RXN; BRENDA BR37183
61. 3-hydroxybenzoate + NADH + H+ + O2 = 2,5-dihydroxybenzoate + NAD+ + H2O
   enzyme: 3-hydroxybenzoate 6-monooxygenase (EC 1.14.13.24)
   note: natural substrates
   ids: KEGG R02589; MetaCyc 3-HYDROXYBENZOATE-6-MONOOXYGENASE-RXN; SABIO-RK 2495; BRENDA BR40429
62. 3-hydroxybenzoate + NADPH + H+ + O2 = 3,4-dihydroxybenzoate + NADP+ + H2O
   enzyme: 4-hydroxybenzoate 3-monooxygenase (EC 1.14.13.2); 3-hydroxybenzoate 4-monooxygenase (EC 1.14.13.23)
   note: natural substrates
   ids: KEGG R01628; MetaCyc 3-HYDROXYBENZOATE-4-MONOOXYGENASE-RXN; BRENDA BR40430
63. glutaryl-CoA + acceptor = (E)-glutaconyl-CoA + reduced acceptor
   enzyme: glutaryl-CoA dehydrogenase (acceptor) (EC 1.3.99.32)
   note: natural substrates, generic
   ids: KEGG R05579; MetaCyc RXN-12957; BRENDA BR49633
64. (1E)-4-oxobut-1-ene-1,2,4-tricarboxylate = (1E,3E)-4-hydroxybuta-1,3-diene-1,2,4-tricarboxylate
   enzyme: 4-oxalomesaconate tautomerase (EC 5.3.2.8)
   note: natural substrates
   ids: KEGG R07839; MetaCyc RXN-9983; BRENDA BR49625
65. benzene-1,2,4-triol + O2 = 3-hydroxy-cis-cis-muconate
   enzyme: no enzyme assigned; hydroxyquinol 1,2-dioxygenase (EC 1.13.11.37)
   note: natural substrates
   ids: KEGG R04061; MetaCyc RXN-17556; BRENDA BS370270
66. acetaldehyde + CoA + NAD+ = acetyl-CoA + NADH + H+
   enzyme: acetaldehyde dehydrogenase (acetylating) (EC 1.2.1.10) [Escherichia coli K-12 mhpF, adhE, eutE]; hexadecanal dehydrogenase (acylating) (EC 1.2.1.42); butanal dehydrogenase (EC 1.2.1.57); propanal dehydrogenase (CoA-propanoylating) (EC 1.2.1.87)
   note: natural substrates
   ids: KEGG R00228; MetaCyc ACETALD-DEHYDROG-RXN; SABIO-RK 163; BRENDA BR36771
67. 4-Carboxy-2-hydroxymuconate semialdehyde + H2O <=> 4-Methylene-2-oxoglutarate + Formate
   enzyme:  (EC 3.7.1)
   note: natural substrates
   ids: KEGG R04488
68. 2-Ketocyclohexane-1-carboxyl-CoA + H2O <=> Pimeloyl-CoA
   enzyme:  (EC 3.1.2);  (EC 3.7.1)
   note: BadI; natural substrates
   ids: KEGG R05592; MetaCyc R268-RXN
69. 4-hydroxy-2-oxopentanoate = 2-oxopent-4-enoate + H2O
   enzyme: 2-oxopent-4-enoate hydratase (EC 4.2.1.80) [Escherichia coli K-12 mhpD]
   note: natural substrates
   ids: KEGG R02601; SABIO-RK 2507; BRENDA BS363305,BS378380
70. 3-hydroxypimeloyl-CoA + NAD+ = 3-oxopimeloyl-CoA + NADH + H+
   enzyme: 3-hydroxypimeloyl-CoA dehydrogenase (EC 1.1.1.259); 3-hydroxyacyl-CoA dehydrogenase (EC 1.1.1.35) [Homo sapiens EHHADH, HSD17B10, HADH; Mus musculus Ehhadh, Hsd17b10, Hadh; Escherichia coli K-12 fadB, fadJ; Arabidopsis thaliana AIM1, MFP2; Bacillus subtilis subsp. subtilis str. 168 fadN]
   note: natural substrates
   ids: KEGG R05305; MetaCyc 1.1.1.259-RXN; BRENDA BR22610
71. 2-hydroxymuconate-6-semialdehyde + NAD+ + H2O = (2Z,4E)-2-hydroxyhexa-2,4-dienedioate + NADH + 2 H+
   enzyme: aminomuconate-semialdehyde dehydrogenase (EC 1.2.1.32) [Homo sapiens ALDH8A1; Mus musculus Aldh8a1]; 2-hydroxymuconate-6-semialdehyde dehydrogenase (EC 1.2.1.85)
   note: natural substrates
   ids: KEGG R02762; MetaCyc RXN-8527; BRENDA BR50236,BS258087,BS370776
72. 2-hydroxymuconate-6-semialdehyde + H2O = formate + 2-oxopent-4-enoate
   enzyme: 2-hydroxymuconate-6-semialdehyde hydrolase (EC 3.7.1.9)
   note: natural substrates
   ids: KEGG R02604; BRENDA BR26140
73. 3,4-dihydroxybenzoate = catechol + CO2
   enzyme: gallate decarboxylase (EC 4.1.1.59); 4-hydroxybenzoate decarboxylase (EC 4.1.1.61) [Bacillus subtilis subsp. subtilis str. 168 bsdC]; protocatechuate decarboxylase (EC 4.1.1.63)
   note: natural substrates
   ids: KEGG R00822; MetaCyc PROTOCATECHUATE-DECARBOXYLASE-RXN; BRENDA BR324
74. 3,4-dihydroxybenzoate + O2 = 4-carboxy-2-hydroxymuconate semialdehyde
   enzyme: protocatechuate 4,5-dioxygenase (EC 1.13.11.8)
   note: natural substrates
   ids: KEGG R01632; MetaCyc PROTOCATECHUATE-45-DIOXYGENASE-RXN; BRENDA BR40467
75. 3,4-dihydroxybenzoate + O2 = 3-carboxy-cis,cis-muconate
   enzyme: protocatechuate 3,4-dioxygenase (EC 1.13.11.3)
   note: natural substrates
   ids: KEGG R01631; MetaCyc PROTOCATECHUATE-34-DIOXYGENASE-RXN; BRENDA BR40477
76. 2,3-dihydroxybenzoate = catechol + CO2
   enzyme: gamma-resorcylate decarboxylase (EC 4.1.1.103); o-pyrocatechuate decarboxylase (EC 4.1.1.46); salicylate decarboxylase (EC 4.1.1.91)
   note: natural substrates
   ids: KEGG R00821; MetaCyc O-PYROCATECHUATE-DECARBOXYLASE-RXN; BRENDA BR305
77. 2,3-dihydroxybenzoate + O2 = 3-carboxy-2-hydroxymuconate semialdehyde
   enzyme: 2,3-dihydroxybenzoate 3,4-dioxygenase (EC 1.13.11.14)
   note: natural substrates
   ids: KEGG R01507; MetaCyc 1.13.11.14-RXN; BRENDA BR37059
78. (E)-glutaconyl-CoA = crotonyl-CoA + CO2
   enzyme: glutaryl-CoA dehydrogenase (ETF) (EC 1.3.8.6) [Homo sapiens GCDH; Mus musculus Gcdh]; no enzyme assigned; methylcrotonoyl-CoA carboxylase (EC 6.4.1.4) [Homo sapiens MCCC1, MCCC2; Mus musculus Mccc1, Mccc2; Arabidopsis thaliana MCCA, MCCB]; glutaconyl-CoA decarboxylase (EC 7.2.4.5)
   note: following after R10074 (ec 1.3.8.6)   requires Na+ and acts as a sodium pump (ec 7.2.4.5); natural substrates
   ids: KEGG R03028; MetaCyc GLUTACONYL-COA-DECARBOXYLASE-RXN; SABIO-RK 2878; BRENDA BR50094
79. 2 acetyl-CoA = CoA + acetoacetyl-CoA
   enzyme: acetyl-CoA C-myristoyltransferase (EC 2.3.1.155) [Homo sapiens SCP2, ACAA1; Mus musculus Scp2, Acaa1a, Acaa1b]; acetyl-CoA C-acyltransferase (EC 2.3.1.16) [Homo sapiens HADHB, SCP2, ACAA1, ACAA2; Mus musculus Hadhb, Scp2, Acaa1a, Acaa1b, Acaa2; Saccharomyces cerevisiae S288C POT1; Escherichia coli K-12 fadA, fadI; Arabidopsis thaliana KAT1, PED1, KAT5; Bacillus subtilis subsp. subtilis str. 168 fadA]; [acyl-carrier-protein] S-acetyltransferase (EC 2.3.1.38) [Homo sapiens FASN; Mus musculus Fasn; Saccharomyces cerevisiae S288C FAS1]; acetyl-CoA C-acetyltransferase (EC 2.3.1.9) [Homo sapiens ACAT2, ACAA1, ACAT1, ACAA2; Mus musculus Acat2, Acaa1a, Acaa1b, Acat1, Acaa2; Saccharomyces cerevisiae S288C ERG10; Escherichia coli K-12 atoB, yqeF; Arabidopsis thaliana ACCT1, ACCT2; Bacillus subtilis subsp. subtilis str. 168 mmgA]; hydroxymethylglutaryl-CoA reductase (NADPH) (EC 1.1.1.34) [Homo sapiens HMGCR; Mus musculus Hmgcr; Saccharomyces cerevisiae S288C HMG1, HMG2; Arabidopsis thaliana HMG1, HMG2]
   note: natural substrates
   ids: KEGG R00238; MetaCyc ACETYL-COA-ACETYLTRANSFER-RXN; SABIO-RK 531; BRENDA BR44092
80. pimeloyl-CoA + NAD+ = 6-carboxyhex-2-enoyl-CoA + NADH + H+
   enzyme: pimeloyl-CoA dehydrogenase (EC 1.3.1.62)
   note: natural substrates
   ids: KEGG R05311; MetaCyc 1.3.1.62-RXN; BRENDA BR29441
81. 3-Oxopimeloyl-CoA + CoA <=> Glutaryl-CoA + Acetyl-CoA
   enzyme:  (EC 2.3.1); acetyl-CoA C-acyltransferase (EC 2.3.1.16) [Homo sapiens HADHB, SCP2, ACAA1, ACAA2; Mus musculus Hadhb, Scp2, Acaa1a, Acaa1b, Acaa2; Saccharomyces cerevisiae S288C POT1; Escherichia coli K-12 fadA, fadI; Arabidopsis thaliana KAT1, PED1, KAT5; Bacillus subtilis subsp. subtilis str. 168 fadA]
   note: natural substrates
   ids: KEGG R05586; MetaCyc RXN-8032
82. (2Z,4E)-2-hydroxyhexa-2,4-dienedioate = (3E)-2-oxohex-3-enedioate
   enzyme: 2-hydroxymuconate tautomerase (EC 5.3.2.6) [Bacillus subtilis subsp. subtilis str. 168 ywhB];  (EC 5.3.2.M1)
   note: |FRAME: CPD-13339| spontaneously converts to |FRAME: CPD-8742| in an aqueous solution, but the process is slow (about a 7-min half-life under the experimental conditions) |CITS: [9573204]|.; natural substrates
   ids: KEGG R03966; MetaCyc RXN-12354,RXN-8529; SABIO-RK 3703; BRENDA BR50210,BS419260,BS419261,BS419897
83. 6-Carboxyhex-2-enoyl-CoA + H2O <=> 3-Hydroxypimeloyl-CoA
   enzyme: no enzyme assigned;  (EC 4.2.1)
   note: natural substrates
   ids: KEGG R05601; MetaCyc RXN-8031
Gene names in square brackets are Swiss-Prot proteins with that EC number.

Pathway: Benzoate degradation (KEGG pathway; reactions matched in BKMS-react)